Data on one enzyme class from the literature (BRENDA)
Reaction: UDP-alpha-D-glucose + delphinidin 3,5-di-O-beta-D-glucoside = UDP + delphinidin 3,3',5-tri-O-beta-D-glucoside
Reaction and mechanism in Gentiana triflora: UDP-alpha-D-glucose + delphinidin 3,5-di-O-beta-D-glucoside = UDP + delphinidin 3,3',5-tri-O-beta-D-glucoside (this enzyme specifically glucosylates the 3'-hydroxy group of delphinidin-3-O-glucosyl-5-O-(6-O-caffeoylglucosyl)-3'-O-(6-O-caffeoylglucoside)-type anthocyanins containing glucose groups at the 3 and 5 positions, acts on delphinidin 3,5-di-O-glucoside in gentian, Gentiana triflora) [Fukuchi-Mizutani 2003]
Natural substrates and products in Gentiana triflora: key enzyme for blue anthocyanin biosynthesis, biosynthesis of gentiodelphin [Fukuchi-Mizutani 2003]
Substrates and products in Gentiana triflora: no sugar donors: UDP-galactose, UDP-GlcUA, UDP-N-acetylgalactosamine, not: pelargonidin 3,5-diglucoside, cyanidin 3,5-diglucoside, dihydroflavonols, dihydrokaempferol, dihydroquercetin, dihydromyricetin, flavone, tricetin [Fukuchi-Mizutani 2003]; UDP-alpha-D-glucose + delphinidin 3-O-glucosyl-5-O-(6-O-caffeoylglucoside) -> UDP + delphinidin 3-O,3'-O-di-beta-D-glucosyl-5-O-(6-O-caffeoyl-beta-D-glucoside) (in vitro, 50.9% of the activity with delphinidin 3,5-diglucoside) [Fukuchi-Mizutani 2003]; UDP-glucose + an anthocyanidin -> UDP + an anthocyanidin 3'-O-beta-D-glucoside (strict substrate specificity, 3'GT specifically glucosylates the 3'-hydroxy group of delphinidin-type anthocyanins containing glucose groups at the 3 and 5 positions and specifically uses UDP-glucose as the sugar donor, 3GT strictly requires three hydroxy groups on the B-ring for its substrates) [Fukuchi-Mizutani 2003]; UDP-glucose + delphinidin -> UDP + delphinidin 3'-glucoside (poor substrate, 3.3% of the activity with delphinidin 3,5-diglucoside) [Fukuchi-Mizutani 2003]; UDP-glucose + delphinidin 3,5-di-O-beta-D-glucoside -> UDP + delphinidin 3,5,7-tri-O-beta-D-glucoside (3'GT glucosylates the 3'-hydroxy group of delphinidin 3,5-diglucoside, 2fold higher activity than with delphinidin 3-O-glucosyl-5-O-(6-O-caffeoylglucoside) as substrate) [Fukuchi-Mizutani 2003]; UDP-glucose + delphinidin 3-glucoside -> UDP + delphinidin 3,3'-diglucoside (poor substrate, 2.9% of the activity with delphinidin 3,5-diglucoside) [Fukuchi-Mizutani 2003]
Inhibitors (-) in Gentiana triflora: Al3+ (80% inhibition) [Fukuchi-Mizutani 2003]; Co2+ (69% inhibition) [Fukuchi-Mizutani 2003]; not inhibited by Mg2+, Ca2+, Mn2+, EDTA or EGTA [Fukuchi-Mizutani 2003]; UDP (competitive inhibition) [Fukuchi-Mizutani 2003]; Zn2+ (26% inhibition) [Fukuchi-Mizutani 2003]
Ki in Gentiana triflora: 0.76 mM for UDP (pH 8.5, 30°C, recombinant 3'GT) [Fukuchi-Mizutani 2003]
KM in Gentiana triflora: 0.12 mM for delphinidin 3,5-diglucoside (pH 8.5, 30°C, recombinant 3'GT) [Fukuchi-Mizutani 2003]
Localisation in Gentiana triflora: soluble (recombinant 3'GT expressed in Escherichia coli JM105) [Fukuchi-Mizutani 2003]
Source tissue in Gentiana triflora: 3'GT mRNA is barely detectable in leaves [Fukuchi-Mizutani 2003]; petal (blue, from flowers at a pre-anthesis stage, 3'GT mRNA is abundant in petals at the first three developmental stages, but dramatically decreased in fully opened flowers) [Fukuchi-Mizutani 2003]
Subunits in Gentiana triflora: x * 55000, SDS-PAGE, x * 54037, sequence calculation [Fukuchi-Mizutani 2003]
Molecular weight in Gentiana triflora: 54037 Da (x * 55000, SDS-PAGE, x * 54037, sequence calculation) [Fukuchi-Mizutani 2003]; 55000 Da (x * 55000, SDS-PAGE, x * 54037, sequence calculation) [Fukuchi-Mizutani 2003]
pH optimum in Gentiana triflora: 8.5 (assay at) [Fukuchi-Mizutani 2003]
Temperature optimum in Gentiana triflora: 30 °C (assay at) [Fukuchi-Mizutani 2003]
Cloning in Gentiana triflora: expression in transgenic Petunia hybrida and in Escherichia coli JM105, sequencing [Fukuchi-Mizutani 2003]
Purification in Gentiana triflora: native 3'GT from petals, recombinant 3'GT expressed in Escherichia coli JM105 [Fukuchi-Mizutani 2003]
Application in Gentiana triflora: agriculture (3'GT cDNA is a useful molecular tool for modification of flower color using genetic engineering, production of blue anthocyanins) [Fukuchi-Mizutani 2003]

Enzyme: EC 2.4.1.238: delphinidin 3,5-di-O-glucoside 3'-O-glucosyltransferase.
Class: Transferases > Glycosyltransferases > Hexosyltransferases
Synonyms: 3'GT, anthocyanin 3'-O-beta-D-glucosyltransferase, UDP-glucose:anthocyanin 3'-O-glucosyltransferase
MetaCyc pathways: anthocyanin biosynthesis; anthocyanin biosynthesis (delphinidin 3-O-glucoside); gentiodelphin biosynthesis; ternatin C5 biosynthesis
KEGG pathways: Anthocyanin biosynthesis; Biosynthesis of secondary metabolites
Protein in Gentiana triflora: Q8H0F2 (var. japonica) [Fukuchi-Mizutani 2003]
Names used in Gentiana triflora: 3'GT [Fukuchi-Mizutani 2003]; UDP-glucose:anthocyanin 3'-O-glucosyltransferase [Fukuchi-Mizutani 2003]

References:
[Fukuchi-Mizutani 2003] Fukuchi-Mizutani, M.; Okuhara, H.; Fukui, Y.; Nakao, M.; Katsumoto, Y.; Yonekura-Sakakibara, K.; Kusumi, T.; Hase, T.; Tanaka, Y. Biochemical and molecular characterization of a novel UDP-glucose:anthocyanin 3'-O-glucosyltransferase, a key enzyme for blue anthocyanin biosynthesis, from gentian (2003), Plant Physiol., 132, 1652-1663.